Figueredo2013/1 - immunointeraction base model (BioModels BIOMD0000000753)

Organism: Homo sapiens
Publication: PMID 23734575
Annotated as: GO:0002418

The paper describes a basic model of immune-itumor interaction. Created by COPASI 4.25 (Build 207)
This model is described in the article: Investigating mathematical models of immuno-interactions with early-stage cancer under an agent-based modelling perspective Grazziela P Figueredo, Peer-Olaf Siebers, Uwe Aickelin Kathleen BMC Bioinformatics 2013, 14(Suppl 6):S6
Abstract: Many advances in research regarding immuno-interactions with cancer were developed with the help of ordinary differential equation (ODE) models. These models, however, are not effectively capable of representing problems involving individual localisation, memory and emerging properties, which are common characteristics of cells and molecules of the immune system. Agent-based modelling and simulation is an alternative paradigm to ODE models that overcomes these limitations. In this paper we investigate the potential contribution of agent-based modelling and simulation when compared to ODE modelling and simulation. We seek answers to the following questions: Is it possible to obtain an equivalent agent-based model from the ODE formulation? Do the outcomes differ? Are there any benefits of using one method compared to the other? To answer these questions, we have considered three case studies using established mathematical models of immune interactions with early-stage cancer. These case studies were re-conceptualised under an agent-based perspective and the simulation results were then compared with those from the ODE models. Our results show that it is possible to obtain equivalent agent-based models (i.e. implementing the same mechanisms); the simulation output of both types of models however might differ depending on the attributes of the system to be modelled. In some cases, additional insight from using agent-based modelling was obtained. Overall, we can confirm that agent-based modelling is a useful addition to the tool set of immunologists, as it has extra features that allow for simulations with characteristics that are closer to the biological phenomena.

Compartments: tumor microenvironment (size 1) NCIT:C94498

Species
- T: initial 50; CL:0001064. tumor cell
- E: initial 5; NCIT:C28241. effector cell

Reactions
1. tumor growth: (nothing) => T
   rate = tumor_microenvironment * growth(a, T)
   GO:0008283
2. tumor death: T => (nothing)
   rate = tumor_microenvironment * t_d(a, b, T)
   GO:0008219
3. tumor killing: T => (nothing)
   modifier: E (raises the rate)
   rate = tumor_microenvironment * interaction(n, T, E)
   GO:0002419
4. immune stimulation: (nothing) => E
   modifier: T (raises the rate)
   rate = tumor_microenvironment * stimulation(p, T, E, g)
   GO:0008283
5. immune exhaustion: E => (nothing)
   modifier: T (raises the rate)
   rate = tumor_microenvironment * interaction(m, E, T)
   GO:0008219
6. immune death: E => (nothing)
   rate = tumor_microenvironment * d * E
   GO:0008219
7. immune source: (nothing) => E
   rate = tumor_microenvironment * Constant_flux__irreversible(s)
   GO:0008283

Functions
- Constant_flux__irreversible(v) = v
- stimulation(p, T, E, g) = p * T * E / (g + T)
- t_d(a, b, T) = a * b * T * T
- growth(a, T) = a * T
- interaction(k, sub, mod) = k * sub * mod

Parameters
a = 1.636 1; b = 0.004 1; n = 1 1; p = 1.131 1; g = 20.19 1; m = 0.00311 1; d = 2 1; s = 0.318 1